Published model iPP668: Asparagine metabolism
Organism: an organism that the file does not name
1 reaction.
The model file names no subsystems; reactions are grouped by the subsystem or pathway that their identifiers have in BiGG, VMH, KEGG or MetaCyc, so a group may be only a fragment of its pathway.

1. L asparaginase  extracellular (ASNNe), EC 3.5.1.1, 3.5.1.38, 3.5.5.4
   asn-L + h2o -> asp-L + nh4  (extracellular)